Organisms with evidence: Linum, Linum perenne
Source: MetaCyc

Reaction steps:
1. justicidin B + a reduced [NADPH-hemoprotein reductase] + oxygen => diphyllin + an oxidized [NADPH-hemoprotein reductase] + H2O (EC 1.14.14.-)
   enzyme: justicidin B 7-hydroxylase, gene not recorded
   enzyme: justicidin B 7-hydroxylase [Linum perenne], encoded by JusB7H

Genes (1): JusB7H

Pathway name: diphyllin biosynthesis

Identifier: PWY-6820
Pathway class: Lignan Biosynthesis
Linked pathways: justicidin B -> justicidin B biosynthesis
Expected taxonomic range: Viridiplantae
Expected taxonomic range: Viridiplantae
References: PMID 17997463, 11809070, 11988863, 16872135

Summary:
The structural biopolymers lignins and lignans accomplish different tasks in plants, lignins are involved in structural support and lignans have been attributed to protection and defense as their primary physiological functions. Taken together lignins and lignans count for about 30% of carbon in vascular plants [Lewis99a].

Cell suspension cultures of Linum perenne accumulate the arylnaphthalene lignan diphyllin which is a glycoside of justicidin B, [PMID 16872135]. There is growing interest in lignans like justicidin B and diphyllin and their synthetic derivatives due to their application in cancer chemotherapy and other pharmacological effects [PMID 11809070]. diphyllin and its derivatives are putative remedies for topical chronic inflammatory disorders such as dermatitis and psoriasis. An acetylapioside derivative of diphyllin is a 5-lipoxygenase inhibitor [PMID 11988863].

The dihydroarylnaphthalenes are mostly concentrated in the aerial part of Linum plant. The enzyme justicidin B 7-hydroxylase was isolated and characterized. This enzyme catalyzes the last step in the biosynthesis of diphyllin by introducing a hydroxyl group in position 7 of justicidin B [PMID 17997463].
